iCN718: Fatty acid biosynthesis             (decanoic acid; c10:0)
Organism: Acinetobacter baumannii AYE
1 reaction and 8 genes.

1. DECACP
   Acetyl-ACP + 4 Malonyl-[acyl-carrier protein] + 8 NADPH => 4 Acyl carrier protein + 4 CO2 + Decanoyl acyl carrier protein + 8 NADP+  (cytosol)
   Genes: ABAYE_RS07935 or ABAYE_RS08850 or ABAYE_RS11380 or (ABAYE_RS14915 and ABAYE_RS16180 and ABAYE_RS14690 and ABAYE_RS12850 and ABAYE_RS08270)

Genes: ABAYE_RS07935, ABAYE_RS08850, ABAYE_RS11380, ABAYE_RS14915, ABAYE_RS16180, ABAYE_RS14690, ABAYE_RS12850, ABAYE_RS08270